Equation: guanosine(748) in 23S rRNA + S-adenosyl-L-methionine = N(1)-methylguanosine(748) in 23S rRNA + S-adenosyl-L-homocysteine + H(+)
Left side:
- guanosine(748) in 23S rRNA: GENERIC:10275; reactive part GMP residue (CHEBI:74269, position 748)
- S-adenosyl-L-methionine [S-adenosyl-L-methionine zwitterion]: CHEBI:59789; formula C15H23N6O5S, charge 1; SMILES C[S+](CC[C@H]([NH3+])C(=O)[O-])C[C@H]1O[C@@H](n2cnc3c(N)ncnc32)[C@H](O)[C@@H]1O
Right side:
- N(1)-methylguanosine(748) in 23S rRNA: GENERIC:10276; reactive part N(1)-methylguanosine residue (CHEBI:73542, position 748)
- S-adenosyl-L-homocysteine [S-adenosyl-L-homocysteine zwitterion]: CHEBI:57856; formula C14H20N6O5S, charge 0; SMILES Nc1ncnc2c1ncn2[C@@H]1O[C@H](CSCC[C@H]([NH3+])C(=O)[O-])[C@@H](O)[C@H]1O
- H(+) [hydron]: CHEBI:15378; formula H, charge 1; SMILES [H+]
Reaction SMILES (left to right): *O[C@H]1[C@@H](O)[C@H](N2C=NC3=C2N=C(N)NC3=O)O[C@@H]1COP(*)(=O)[O-].C[S+](CC[C@H]([NH3+])C(=O)[O-])C[C@H]1O[C@@H](N2C=NC3=C2N=CN=C3N)[C@H](O)[C@@H]1O>>*O[C@H]1[C@@H](O)[C@H](N2C=NC3=C2N=C(N)N(C)C3=O)O[C@@H]1COP(*)(=O)[O-].NC1=NC=NC2=C1N=CN2[C@@H]1O[C@H](CSCC[C@H]([NH3+])C(=O)[O-])[C@@H](O)[C@H]1O.[H+]
Status: approved, chemically balanced.

Enzymes curated in Swiss-Prot (1 proteins, 1 organisms):
- Streptomyces fradiae (Streptomyces roseoflavus): rlmAII (Q9S1M6; experimental; PMID:10972803, PMID:15046978)

Literature: PMID:10972803, PMID:15046978

Enzyme classification: EC 2.1.1.188, 23S rRNA (guanine(748)-N(1))-methyltransferase
Gene Ontology function: GO:0052912 23S rRNA (guanine(748)-N(1))-methyltransferase activity
Cross-references: MetaCyc RXN-11599; KEGG R07233
Rhea entry RHEA:42904.
